Clevidipine Action Pathway (SMP0126310, PW127903)

Organism: Homo sapiens
Category: Metabolite Pathway / Drug Action

Description
Clevidipine is a dihydropyridine L-type calcium channel blocker used to lower blood pressure when oral antihypertensive therapy is not feasible or not desirable. Clevidipine is used IV only and practitioners titrate this drug to lower blood pressure. It has a half-life of approximately one minute. It is rapidly inactivated by esterases. It can be found under the brand name Cleviprex. Clevidipine is a dihydropyridine L-type calcium channel blocker, highly selective for vascular, as opposed to myocardial, smooth muscle and, therefore, has little or no effect on myocardial contractility or cardiac conduction. Clevidipine belongs to a well-known class of drugs called dihydropyridine calcium channel antagonists. Clevidpine is the first third generation intravenous dihydropyridine calcium channel blocker. In vitro studies demonstrated that clevidipine acts by selectively relaxing the smooth muscle cells that line small arteries, resulting in arterial dilation, widening of the artery opening, and without reducing central venous pressure or reducing cardiac output. Possibly by deforming the channel, inhibiting ion-control gating mechanisms, and/or interfering with the release of calcium from the sarcoplasmic reticulum, clevidipine inhibits the influx of extracellular calcium across both the myocardial and vascular smooth muscle cell membranes. Some side effects of using clevidipine may include agitation, headache, lethargy, and twitching.

Proteins
Myosin light chain kinase, smooth muscle (MYLK, Q15746); Voltage-dependent L-type calcium channel subunit beta-1 (CACNB1, Q02641); Voltage-dependent L-type calcium channel subunit alpha-1C (CACNA1C, Q13936); Myosin light chain 3 (MYL3, P08590); Inositol 1,4,5-trisphosphate receptor type 1 (ITPR1, Q14643); Voltage-dependent calcium channel subunit alpha-2/delta-1 (CACNA2D1, P54289); Calmodulin; Kinase

Genes in the diagram
PPP1CB, CALM1

Compounds and other labels in the diagram
Activation; Calcium; Inhibition; Magnesium; Manganese; Protein

References
PMID 29126136, PMID 19331440, PMID 37016936, PMID 3417683, PMID 3357795, PMID 2789520, PMID 10198165, PMID 8575746, PMID 9160829, PMID 6385987, PMID 7925473, PMID 12508121, PMID 2843813